Rps23rg1 (MGI:MGI:3612471)
GO-CAM causal activity model. Organism: Mus musculus.

Annotated activities:
- Rps23rg1 has adenylate cyclase binding [direct assay: PMID 20650958]
- Rps23rg1 acts causally upstream of or within amyloid-beta metabolic process [direct assay: PMID 19914182]
- Rps23rg1 acts causally upstream of or within negative regulation of protein phosphorylation [direct assay: PMID 19914182]
- Rps23rg1 acts causally upstream of or within positive regulation of cAMP/PKA signal transduction [direct assay: PMID 19914182]
- Rps23rg1 acts causally upstream of or within negative regulation of amyloid-beta formation [direct assay: PMID 19914182]
Other statements:
- Rps23rg1 (located in membrane) [direct assay: PMID 19914182]